References for The Defensin (Defensin) Family (TC 1.C.19)

Bechinger, B. (1997). Structure and functions of channel-forming peptides: magainins, cecropins, melittin and alamethicin. J. Membr. Biol. 156: 197-211.
Bechinger, B., M. Zasloff and S.J. Opella (1993). Structure and orientation of the antibiotic peptide magainin in membrane by solid-state nuclear magnetic resonance spectroscopy. Prot. Sci. 2: 2077-2084.
Brogden, K.A. (2005). Antimicrobial peptides: pore formers or metabolic inhibitors in bacteria? Nat. Rev. Microbiol. 3: 238-250.
Chen, J.S., V. Reddy, J.H. Chen, M.A. Shlykov, W.H. Zheng, J. Cho, M.R. Yen, and M.H. Saier, Jr. (2011). Phylogenetic characterization of transport protein superfamilies: superiority of SuperfamilyTree programs over those based on multiple alignments. J. Mol. Microbiol. Biotechnol. 21: 83-96.
Chu, H., M. Pazgier, G. Jung, S.P. Nuccio, P.A. Castillo, M.F. de Jong, M.G. Winter, S.E. Winter, J. Wehkamp, B. Shen, N.H. Salzman, M.A. Underwood, R.M. Tsolis, G.M. Young, W. Lu, R.I. Lehrer, A.J. Bäumler, and C.L. Bevins. (2012). Human α-defensin 6 promotes mucosal innate immunity through self-assembled peptide nanonets. Science 337: 477-481.
Cummings, J.E. and T.K. Vanderlick. (2007). Kinetics of cryptdin-4 translocation coupled with peptide-induced vesicle leakage. Biochemistry. 46(42):11882-11891.
Ganz, T., J.R. Rayner, E.V. Valore, A. Tumolo, K. Talmadge and F. Fuller (1989). The structure of the rabbit macrophage defensin genes and their organ-specific expression. J. Immunol. 143: 1358-1365.
Gudmundsson, G.H., D.A. Lidholm, B. Asling, R.B. Gan and H.G. Boman (1991). The cecropin locus–cloning and expression of a gene cluster encoding 3 antibacterial peptides in Hyalophora cecropia. J. Biol. Chem. 266: 11510-11517.
Hill, C.P., J. Yee, M.E. Selsted and D. Eisenberg (1991). Crystal structure of defensin HNP-3, an amphiphilic dimer: mechanisms of membrane permeabilization. Science 251: 1481-1485.
Kourie, J.I. and A.A. Shorthouse (2000). Properties of cytotoxic peptide-formed ion channels. Am. J. Physiol. Cell Physiol. 278: C1063-C1087.
Matsuzaki, K. (1998). Magainins as paradigm for the mode of action of pore forming polypeptides. Biochim. Biophys. Acta 1376: 391-400.
Nagaoka, I., A. Someya, K. Iwabuchi and T. Yamashita (1991). Characterization of cDNA clones encoding guinea pig neutrophil cationic peptides. FEBS Lett. 280: 287-291.
Pardi, A., X.L. Zhang, M.E. Selsted, J.J. Skalicky and P.F. Yip (1992). NMR studies of defensin antimicrobial peptides. 2. Three-dimensional structures of rabbit NP-2 and human HNP-1. Biochemistry 31: 11357-11364.
Shafee, T.M., F.T. Lay, M.D. Hulett, and M.A. Anderson. (2016). The Defensins Consist of Two Independent, Convergent Protein Superfamilies. Mol Biol Evol 33: 2345-2356.
Shafee, T.M., F.T. Lay, T.K. Phan, M.A. Anderson, and M.D. Hulett. (2017). Convergent evolution of defensin sequence, structure and function. Cell Mol Life Sci 74: 663-682.
Terwilliger, T.C. and D. Eisenberg (1982). The structure of melittin. II. Interpretation of the structure. J. Biol. Chem. 257: 6016-6022.
Tran, D., P. Tran, K. Roberts, G. Osapay, J. Schaal, A. Ouellette, and M.E. Selsted. (2008). Microbicidal properties and cytocidal selectivity of rhesus macaque theta defensins. Antimicrob. Agents Chemother. 52(3): 944-953.
Vlasak, R., C. Unger-Ullmann, G. Kreil and A.M. Frischauf (1983). Nucleotide sequence of cloned cDNA coding for honeybee prepromelittin. Eur. J. Biochem. 135: 123-126.
Zhang, X.L., M.E. Selsted and A. Pardi (1992). NMR studies of defensin antimicrobial peptides. 1. Resonance assignment and secondary structure determination of rabbit NP-2 and human HNP-1. Biochemistry 31: 11348-11356.
Zhang, Y., W. Lu, and M. Hong. (2010). The membrane-bound structure and topology of a human α-defensin indicate a dimer pore mechanism for membrane disruption. Biochemistry 49: 9770-9782.